Reactions and enzymes of one metabolic pathway
1. (S)-3-hydroxyacyl-CoA + NAD+ = 3-oxoacyl-CoA + NADH + H+
   enzyme: long-chain-3-hydroxyacyl-CoA dehydrogenase (EC 1.1.1.211) [Homo sapiens HADHA; Mus musculus Hadha]; 3-hydroxyacyl-CoA dehydrogenase (EC 1.1.1.35) [Homo sapiens EHHADH, HSD17B10, HADH; Mus musculus Ehhadh, Hsd17b10, Hadh; Escherichia coli K-12 fadB, fadJ; Arabidopsis thaliana AIM1, MFP2; Bacillus subtilis subsp. subtilis str. 168 fadN]; acetoacetyl-CoA reductase (EC 1.1.1.36);  (EC 1.1.1.M19)
   note: general reaction   the enzyme ec 1.1.1.35 has broad specificity to acyl chain-length, while ec 1.1.1.211 is long-chain specific; natural substrates, generic
   ids: KEGG R01778; MetaCyc OHACYL-COA-DEHYDROG-RXN,RXN66-485; BRENDA BR29255,BS370795,BS394813
2. (3S)-3-hydroxyacyl-CoA = trans-2(or 3)-enoyl-CoA + H2O
   enzyme: enoyl-CoA hydratase 2 (EC 4.2.1.119) [Homo sapiens HSD17B4; Mus musculus Hsd17b4; Saccharomyces cerevisiae S288C FOX2; Arabidopsis thaliana ECH2]; very-long-chain (3R)-3-hydroxyacyl-CoA dehydratase (EC 4.2.1.134) [Homo sapiens HACD1, HACD2, HACD3, HACD4; Mus musculus Hacd1, Hacd2, Hacd3, Hacd4; Saccharomyces cerevisiae S288C PHS1; Arabidopsis thaliana PAS2]; enoyl-CoA hydratase (EC 4.2.1.17) [Homo sapiens HADHA, ECHS1, EHHADH; Mus musculus Hadha, Echs1, Ehhadh; Escherichia coli K-12 fadB, fadJ, paaF; Arabidopsis thaliana AIM1, ECHIA, At4g16800, MFP2; Bacillus subtilis subsp. subtilis str. 168 fadB]; medium-chain-enoyl-CoA hydratase (EC 4.2.1.74); no enzyme assigned
   note: natural substrates, generic
   ids: KEGG R02685; MetaCyc ENOYL-COA-HYDRAT-RXN,RXN-19190,RXN-7699; BRENDA BR3387,BR48986,BS406348,BS419277
3. fatty acid + coenzyme A + ATP = acyl-CoA + AMP + diphosphate
   enzyme:  (EC 6.2.1)
   note: natural substrates, generic
   ids: MetaCyc BUTYRATE--COA-LIGASE-RXN
4. 2,3,4-saturated fatty acyl CoA + dioxygen = (2E)-2-enoyl-CoA + hydrogen peroxide
   enzyme: acyl-CoA oxidase (EC 1.3.3.6) [Homo sapiens ACOX1, ACOX2, ACOX3; Mus musculus Acox1, Acox2, Acox3; Saccharomyces cerevisiae S288C POX1; Arabidopsis thaliana ACX1.2, ACX3.2, ACX1, ACX2, ACX3, ACX4, At3g06690]
   note: natural substrates, generic
   ids: MetaCyc RXN-11026
5. 2,3,4-saturated 3-oxoacyl-CoA + H2O = 3-oxoacid + H+ + coenzyme A
   enzyme:  (EC 3.1.2)
   note: natural substrates, generic
   ids: MetaCyc RXN-13247
6. 3-oxoacid + H+ = methyl ketone + CO2
   enzyme:  (EC 4.1.1)
   note: The inherently unstable 3-ketoacids undergo spontaneous decarboxylation in low rates, increased accumulation of straight chain methyketones in glandular trichomes of tomato indicate enzymatic decarboxylation, as shown in this study |CITS: [20605911]|.; natural substrates
   ids: MetaCyc RXN-13248
Gene names in square brackets are Swiss-Prot proteins with that EC number.

Pathway: methyl ketone biosynthesis (engineered) (MetaCyc pathway; reactions matched in BKMS-react)